Curated chemical-gene interactions, Comparative Toxicogenomics Database
Organism: Gallus gallus

Effects on cell and tissue processes:
- the compound inhibits the reaction [quinone results in increased p38MAPK cascade], in Erythroblasts, Cell Line (PMID 24213144)
- the compound inhibits the reaction [quinone results in increased regulation of NIK/NF-kappaB signaling], in Erythroblasts, Cell Line (PMID 24213144)

Compound: catalase-polyethylene glycol (MeSH C070295)
